Curated chemical-gene interactions, Comparative Toxicogenomics Database
Organism: Mesocricetus auratus

The compound results in increased localization of protein:
- COMT (PMID 9683193)

Compound: Ethinyl Estradiol (MeSH D004997)
